Organism: Aquifex aeolicus (strain VF5)

Sub-pathway: phosphatidylglycerol from CDP-diacylglycerol
Step 1 of 2: CDP-diacylglycerol--glycerol-3-phosphate 3-phosphatidyltransferase, gene pgsA (aq_2154), UniProt O67908, EC 2.7.8.5
  a CDP-1,2-diacyl-sn-glycerol + sn-glycerol 3-phosphate = a 1,2-diacyl-sn-glycero-3-phospho-(1'-sn-glycero-3'-phosphate) + CMP + H(+) [RHEA:12593]
  Location: Cell membrane; Multi-pass membrane protein

Pathway: phosphatidylglycerol biosynthesis (phospholipid metabolism) in Aquifex aeolicus (strain VF5).
